Organism: Streptomyces coelicolor A3(2)
Source: Abasy Atlas

Activated targets (5):
- SCO1178: strong evidence
- ecaA (SCO7008): strong evidence
- ecaD1 (SCO4266): strong evidence
- SCO1909: strong evidence
- SCO2478: strong evidence

Regulon: SCO1697 regulon
